SB and its most widespread flavonoids on major mechanisms associated with diabetic bone (according to available in vitro and in vivo studies)
Beneficial effects of Elaeagnus rhamnoides (L.) A. Nelson and its most abundant flavonoids on the main mechanisms related to diabetic bone disease. Roman Biro, et al. Pharm Biol. 2025 Jul 3;63(1). PMC12231332, F2

Effects of SB and its most widespread flavonoids on major mechanisms associated with diabetic bone (according to available in vitro and in vivo studies).The major mechanisms associated with diabetes and diabetic bone disease include AGEs formation, hyperglycemia, insulin resistance, and inflammatory state. AGEs are formed as a result of the Maillard reaction, a process that is accelerated in hyperglycemic conditions. Additionally, AGEs can be produced through glucose autoxidation, the polyol pathway, and lipid peroxidation. AGEs trigger various signaling pathways, including MAPKs and NF-κB, as well as NADPH oxidase, leading to increased oxidative stress and inflammation. The accumulation of AGEs in bone is negatively correlated with the material and biomechanical properties of both cortical and trabecular bone. Higher levels of AGEs are also associated with the production of inflammatory cytokines and oxidative stress, resulting in inflammation and bone resorption. Furthermore, AGEs contribute to decreased bone formation and mineralization. Hyperglycemia and its associated hyperosmolarity have detrimental effects on osteoblast maturation, bone formation, and calcium uptake. Hyperglycemia-induced acidosis may also exacerbate bone resorption, ultimately increasing the risk of fractures. Insulin resistance can be caused by defects at the insulin receptor or post-receptor level, compromising signal transduction, or by an initial alteration in insulin signaling leading to insulin hypersecretion. Insulin signaling, originating from IRS, can be either metabolic or mitogenic. Metabolic signaling is mediated through PI3K and AKT, affecting various substrates such as mTOR, which regulates protein synthesis. Mitogenic signaling targets RAS, activating a cascade that leads to MAPKs, thereby mediating cell growth, division, migration, and apoptosis. Insulin resistance is associated with decreased bone strength and reduced bone turnover. In osteoblasts, insulin resistance lowers the levels of osteocalcin. Elevated levels of inflammatory cytokines lead to oxidative stress production and inhibit osteoblast differentiation. Additionally, these cytokines activate NF-κB signaling and promote osteoclast formation and function. SB and its flavonoids exert hypoglycemic and anti-inflammatory properties, attenuate insulin resistance, and inhibit AGEs formation. Blunt red arrows indicate an inhibitory effect, sharp green arrows designate a stimulatory effect. The red dashed arrow shows the effect based only on gene expression related to AGEs signaling and computational analysis. Black arrows indicate the connection of individual mechanisms. AGEs – advanced glycation end products; AKT: protein kinase B; CRP: C-reactive protein; IKKs: IκB kinases; IL-1β: interleukin 1β; IL-6: interleukin 6; IRS – insulin receptor substrate; IS – isorhamnetin; JAK – Janus kinase; KA – kaempferol; MAPKs: mitogen-activated protein kinases; mTOR – mammalian target of rapamycin; NADPH – nicotinamide adenine dinucleotide phosphate; NF-κB: nuclear factor kappa-B; PI3K: phosphoinositide 3-kinase; PKC – protein kinase C; QU – quercetin; SB – sea buckthorn; STAT: signal transducer and activator of transcription. Created with BioRender.com
